Pathway figure: Memory Enhancement
Paper: Mechanisms of Memory Enhancement. Sarah A. Stern, et al. Wiley Interdiscip Rev Syst Biol Med. ;5(1):37-53. PMC3527655, F2

Caption: Taken from: Alberini CM Chen DY (2012)A number of intracellular signal transduction pathways are activated upon learning by diverse stimuli, such as stress, neurotransmitters, growth factors and membrane depolarization, and lead to activation of the CREB-C/EBP pathway. Growth factors bind to and signal via dimerized receptor tyrosine kinase (RTK), which induces activation of both the Ras/Raf/mitogen-activated protein kinase (MAPK)/MAP kinase kinase (MEK) pathway and the phosphatidylinositol 3-kinase (PI3K)-dependent pathway. Activation of these pathways recruit additional protein kinases, including p90 ribosomal S6 kinase (RSK2) and mitogen- and stress-activated protein kinase (MSK) for the MAPK-dependent pathway and Akt and p70S6 kinase(p70S6K) for the PI3K-dependent pathway to catalyze phosphorylation of CREB (pCREB) in its Ser-133 residue, which is an important step for its activation. Another route of CREB phosphorylation is through neurotransmitters binding to their receptors, through which they can couple cAMP by regulating adenylyl cyclase (AC) activity. cAMP recruits protein kinase A (PKA) as the main kinase for CREB phosphorylation. Phosphodiesterase (PDE) can catalyze the hydrolysis of cAMP and inhibit its signaling. Additionally, increases in intracellular Ca2+ influx through voltage- or ligand-gated cation channels, such as voltage-sensitive calcium channels (VSCCs) or NMDA receptors (NMDARs), can also lead to CREB phosphorylation via different calcium-dependent protein kinases. Once phosphorylated, CREB recruits its transcription coactivator CREB-binding protein (CBP) to promote transcription of CREB-target genes, such as the immediate early gene, C/EBP. C/EBP, in turn, regulates a number of late-response genes, for example, IGF-II. Targeting any of these upstream pathways in a manner that leads to increased CREB or C/EBP activation, or targeting CREB-C/EBP target genes (as in the case of IGF-II), may in turn lead to long-term memory enhancement. Reprinted from Trends in Neuroscience 35(5), Alberini CM, Chen DY. Memory Enhancement: consolidation, reconsolidation and insulin-like growth factor 2., 274–283 Copyright (2012)
